Organism: Symbiobacterium thermophilum (strain DSM 24528 / JCM 14929 / IAM 14863 / T)

Sub-pathway: L-methionine from S-methyl-5-thio-alpha-D-ribose 1-phosphate
Step 1 of 6: Methylthioribose-1-phosphate isomerase, gene mtnA (STH2068), UniProt Q67MP0, EC 5.3.1.23
  5-(methylsulfanyl)-alpha-D-ribose 1-phosphate = 5-(methylsulfanyl)-D-ribulose 1-phosphate [RHEA:19989]
  Evidence for the pathway: by sequence model

Pathway: L-methionine biosynthesis via salvage pathway (amino-acid biosynthesis) in Symbiobacterium thermophilum (strain DSM 24528 / JCM 14929 / IAM 14863 / T).
